Organism: Homo sapiens
Source: KEGG-PC, pathway

Members (31):
- ACHE, ADPRM, AGPAT1, B2RWP8, B3KN25, BCHE, CDIPT, CDS1, CHKA, CRLS1, GNPAT, GPAT3, GPD1L, GPD2, LCAT, LPCAT3, LPGAT1, MBOAT1, MBOAT7, PCYT1A, PCYT2, PEMT, PGS1, PHOSPHO1, PISD, PLD1, PLPP3, PTDSS1, PTDSS2, Q6LEN5, TAFAZZIN

Category: Glycerophospholipid metabolism